C4-metabolism (NADP-ME subtype)

Source: MetaCrop pathway diagram (crop plants)

Processes:
1. CO2 [cytosol, mesophyll cell] + H2O [cytosol, mesophyll cell] <=> HCO3- [cytosol, mesophyll cell] + H+ [cytosol, mesophyll cell]
   catalysed by: carbonic anhydrase (EC 4.2.1.1) [cytosol, mesophyll cell]
2. phosphoenol- pyruvate [cytosol, mesophyll cell] + H2O [cytosol, mesophyll cell] + HCO3- [cytosol, mesophyll cell] => oxalo- acetate [cytosol, mesophyll cell] + P [cytosol, mesophyll cell]
   catalysed by: phosphoenolpyruvate carboxylase (EC 4.1.1.31) [cytosol, mesophyll cell]
3. oxalo- acetate [cytosol, mesophyll cell] + L-malate [plastid, mesophyll cell] <=> oxalo- acetate [plastid, mesophyll cell] + L-malate [cytosol, mesophyll cell]
   stimulated by: malate/OAA transporter [membrane, mesophyll cell]
4. L-malate [cytosol, mesophyll cell] <=> L-malate [cytosol, bundle sheath cell]
5. L-malate [cytosol, bundle sheath cell] => L-malate [plastid, bundle sheath cell]
6. NADP+ [plastid, bundle sheath cell] + L-malate [plastid, bundle sheath cell] <=> pyruvate [plastid, bundle sheath cell] + NADPH [plastid, bundle sheath cell] + CO2 [plastid, bundle sheath cell] + H+ [plastid, bundle sheath cell]
   catalysed by: malate dehydrogenase (oxaloacetate-decarboxylating) (NADP(+)) (EC 1.1.1.40) [plastid, bundle sheath cell]
7. pyruvate [plastid, bundle sheath cell] => pyruvate [cytosol, bundle sheath cell]
8. pyruvate [cytosol, bundle sheath cell] <=> pyruvate [cytosol, mesophyll cell]
9. H+ [cytosol, mesophyll cell] + pyruvate [cytosol, mesophyll cell] => H+ [plastid, mesophyll cell] + pyruvate [plastid, mesophyll cell]
   stimulated by: proton/pyruvate transporter [membrane, mesophyll cell]
10. ATP [plastid, mesophyll cell] + P [plastid, mesophyll cell] + pyruvate [plastid, mesophyll cell] <=> PP [plastid, mesophyll cell] + AMP [plastid, mesophyll cell] + phosphoenol- pyruvate [plastid, mesophyll cell]
   catalysed by: pyruvate, phosphate dikinase (EC 2.7.9.1) [plastid, mesophyll cell]
11. NADP+ [plastid, mesophyll cell] + L-malate [plastid, mesophyll cell] <=> NADPH [plastid, mesophyll cell] + oxalo- acetate [plastid, mesophyll cell] + H+ [plastid, mesophyll cell]
   catalysed by: malate dehydrogenase (NADP(+)) (EC 1.1.1.82) [plastid, mesophyll cell]
12. CO2 [cytosol, mesophyll cell] <=> CO2 [stomata]
13. phosphoenol- pyruvate [cytosol, mesophyll cell] + P [plastid, mesophyll cell] => phosphoenol- pyruvate [plastid, mesophyll cell] + P [cytosol, mesophyll cell]
   stimulated by: phosphoenolpyruvat/ phosphat transporter [membrane, mesophyll cell]
